guanosine nucleotides degradation II

6 reactions in ModelSEED biochemistry, ordered through shared intermediates.

1. Guanosine 5'-monophosphate phosphohydrolase (rxn00913): H2O + GMP <=> Phosphate + Guanosine. EC 3.1.3.5
2. Guanosine ribohydrolase (rxn01226): H2O + Guanosine <=> D-Ribose + Guanine. EC 3.2.2.1, 3.2.2.8; dG'0 -1.0 +/- 0.7 kcal/mol (eQuilibrator)
3. Guanine aminohydrolase (rxn01225): H2O + H+ + Guanine <=> NH3 + XAN. EC 3.5.4.3
4. xanthine:NAD+ oxidoreductase (rxn01522): H2O + NAD + XAN <=> NADH + H+ + Urate. EC 1.1.1.204, 1.17.1.4
5. Guanosine ribohydrolase (rxn15229): H2O + Guanosine => Guanine + beta-D-Ribofuranose. EC 3.2.2.1; dG'0 -3.4 +/- 0.7 kcal/mol (eQuilibrator)
6. guanosine hydrolase (rxn26067): H2O + Guanosine => Guanine + RIBOSE. EC 3.2.2.1; dG'0 -2.9 +/- 0.7 kcal/mol (eQuilibrator)

Classes: Guanosine Nucleotide Degradation; Urate Degradation; Purine Nucleotide Degradation; Nucleoside and Nucleotide Degradation; Aromatic Compound Degradation; Degradation/Utilization/Assimilation

Contained in: superpathway of guanosine nucleotides degradation (plants); purine nucleotides degradation I (plants); superpathway of purines degradation in plants